MNXR147521: steryl-ester acylhydrolase

Reaction: 3beta-Hydroxysterol + Fatty acid = Steryl ester + H2O
Not balanced or not checked.
Compounds:
- 3beta-Hydroxysterol (MNXM729150; seedM:cpd01808), C17H28O, charge 0, SMILES O[C@H]1CCC2C(CCC3C4CCCC4CCC23)C1
- Fatty acid (MNXM739606; keggC:C00162), CHO2*, charge 0, SMILES [*]C(=O)O
- Steryl ester (MNXM738603; keggC:C01958), C18H27O2*, charge 0, SMILES [*]C(=O)OC1CCC2C(CCC3C4CCCC4CCC23)C1
- H2O (WATER; mnx:WATER), H2O, charge 0, SMILES [H]O[H]
EC numbers: 3.1.1.13 (sterol esterase)

The same reaction in each source database:
- KEGG R02115 (steryl-ester acylhydrolase): Steryl ester + H2O <=> Sterol + Fatty acid
